# bmrR regulon

Organism: Bacillus subtilis 168
Source: CoryneRegNet 7

Targets (1):
Operon starting at BSU_24000
  - bmr (BSU_24010), multidrug-efflux transporter: site TTGACTCTCCCCTAGGAGGAGGTCTTACAGT, experimental (DBTBS), PMID 7961792

Regulator gene: BSU_24020, transcriptional regulator (MerR family)
